Reaction: (6Z,8E,10E,14Z)-(5S,12R)-5,12-dihydroxyicosa-6,8,10,14-tetraenoate,[reduced NADPH---hemoprotein reductase]:oxygen oxidoreductase (20-hydroxylating)
KEGG reaction R03866

Equation:
Leukotriene B4 + [Reduced NADPH---hemoprotein reductase] + Oxygen <=> 20-OH-Leukotriene B4 + [Oxidized NADPH---hemoprotein reductase] + H2O

Compounds:
- H2O (C00001, H2O)
- Oxygen (C00007, O2)
- Leukotriene B4 (C02165, C20H32O4)
- [Reduced NADPH---hemoprotein reductase] (C03024)
- [Oxidized NADPH---hemoprotein reductase] (C03161)
- 20-OH-Leukotriene B4 (C04853, C20H32O5)

Substrate-product pairs:
- Leukotriene B4 / 20-OH-Leukotriene B4 (RC00797)

Pathways:
- Arachidonic acid metabolism (map00590)

Enzymes:
- leukotriene-B4 20-monooxygenase (EC 1.14.14.94)

Orthologs:
- phylloquinone omega-hydroxylase / docosahexaenoic acid omega-hydroxylase / leukotriene-B4 20-monooxygenase (CYP4F2_3, K17726): human CYP4F3, CYP4F2

Comment:
- CYP4F2/3

Cross-references:
- RHEA: 22179
